Regulon: HrcA regulon
Organism: Geobacter sulfurreducens PCA
Source: RegPrecise 3
Regulator type: Transcription factor
Regulation mode: repressor
Size: 7 genes in 3 operons
Method: comparative genomics reconstruction; positions are relative to the first gene's start codon
Biological process: Heat shock response
Effector: Heat shock
Regulator family: HrcA
Regulator locus tag: GSU0031
Regulog: HrcA - Desulfuromonadales

Regulated operons:
Operon hrcA-grpE-dnaK-dnaJ
  Site: TTAGCACTCACGTCCCTTGAGTGCTAA at -48 (score 7.4)
  hrcA (GSU0031): Heat shock response transcriptional regulator HrcA, HrcA family
  grpE (GSU0032): Heat shock protein GrpE
  dnaK (GSU0033): Chaperone protein DnaK
  dnaJ (GSU0034): Chaperone protein DnaJ
Operon rpoH
  Site: TTAGCACTCAGACGTACCGAGTGCTAA at -52 (score 7.4)
  rpoH (GSU0655): Heat shock response RNA polymerase sigma factor RpoH (Sigma 32)
Operon groS-groL
  Site: TTAGCACTCAGTCGTATCGAGTGCTAA at -80 (score 7.4)
  groS (GSU3339): Heat shock protein 60 family co-chaperone GroES
  groL (GSU3340): Heat shock protein 60 family chaperone GroEL
